An enzyme

## Reaction
* 5,20-epoxytax-11-en-4alpha-ol + [reduced NADPH---hemoprotein reductase] + O2 = 5,20-epoxytax-11-ene-4alpha,9alpha-diol + [oxidized NADPH---hemoprotein reductase] + H2O

## Reactions in KEGG
* 5,20-Epoxytaxa-11-en-4alpha-yl acetate + [Reduced NADPH---hemoprotein reductase] + Oxygen <=> 5,20-Epoxy-9alpha-hydroxytaxa-11-en-4alpha-yl acetate + [Oxidized NADPH---hemoprotein reductase] + H2O (R13550)
* 5,20-Epoxytax-11-en-4alpha-ol + [Reduced NADPH---hemoprotein reductase] + Oxygen <=> 5,20-Epoxytax-11-ene-4alpha,9alpha-diol + [Oxidized NADPH---hemoprotein reductase] + H2O (R13290)

## Substrates
* 5,20-epoxytax-11-en-4alpha-ol; [reduced NADPH---hemoprotein reductase]; O2

## Products
* 5,20-epoxytax-11-ene-4alpha,9alpha-diol; [oxidized NADPH---hemoprotein reductase]; H2O

## Pathways
* Diterpenoid biosynthesis (map00904)
* Metabolic pathways (map01100)
* Biosynthesis of secondary metabolites (map01110)

Name of this enzyme: taxane 9alpha-hydroxylase
EC 1.14.14.185
Class: Oxidoreductases > Acting on paired donors, with incorporation or reduction of molecular oxygen > With reduced flavin or flavoprotein as one donor, and incorporation of one atom of oxygen into the other donor
Systematic name: 5,20-epoxytax-11-en-4alpha-ol,[reduced NADPH---hemoprotein reductase]:oxygen oxidoreductase (9alpha-hydroxylating)
Also called: taxoid 9alpha hydroxylase; CYP725A22; T9alphaOH

## Comment
* The enzyme is active in the biosynthetic pathway of paclitaxel (Taxol) in Taxus species (yew).

## Orthologs
* taxane 9alpha-hydroxylase (CYP725A22, K27503)

## History
* EC 1.14.14.185 created 2024

## References
* Zhang Y et al. Synthetic biology identifies the minimal gene set required for paclitaxel biosynthesis in a plant chassis. Mol Plant 16:1951-1961 (2023) PMID:37897038
